Innate Immune System

Organism: Gallus gallus
Source: Reactome R-GGA-2422406; GO: innate immune response (GO:0045087)

Sub-pathways:
- Toll-like receptors (TLR) cascades
- Complement Cascade
- RLR (RIG-like receptor) mediated induction of IFN alpha/beta

Innate immunity also known as nonspecific immunity provides the first line of host defense against invading organisms. The availability of the full Gallus gallus genome sequence enabled identification of genes involved in chicken innate immune responses.

Members (sub-pathways included) (101): ATG12, C1QA, C1QB, C1QC, C1R, C3, C4, C4-2, C5, C6, C7, C8A, C8B, C8G, CASP8, CFH, CFI, CHUK, CREG, Cd14, Cremp, DAK, DUSP14, DUSP16, DUSP3, DUSP4, DUSP5, DUSP8, ENSGALP00000012326, ENSGALP00000013506, ENSGALP00000020155, ENSGALP00000021757, IGJ, IRF3, ITCH, JUN, LY96, MAP2K2, MAP2K4, MAP3K1, MAP3K7, MAP3K7IP3, MAPK10, MAPK12, MAPK13, MAPK14, MAPK3, MAPK8, MAPK9, MAPKAPK2, MAPKAPK3, MASP1, MASP2, MBL, MDA5, MKP1, MKP3, MYD88, NFKB1, NFKBIA, NLRX1, NRLC5, RCJMB04_11a3, RCJMB04_11h6, RCJMB04_15c17, RCJMB04_17b10, RCJMB04_18i8, RCJMB04_19d10, RCJMB04_21a21, RCJMB04_24k17, RCJMB04_25f21, RCJMB04_26d6, RCJMB04_29d24, RCJMB04_29g15, RCJMB04_32k8, RCJMB04_3o20, RCJMB04_8f10, RELA, RIP-1, RPS27A, TANK, TBK1, TICAM1, TIRAP, TLR1, TLR15, TLR1Lb, TLR2-1, TLR3, TLR4, TLR5, TRADD, TRAF2, TRAF3, TRAF6, UBA52, UBB, UBE2V1, Unknown, VH1, VTN
Salmonella enterica subsp. enterica serovar Typhimurium str. LT2 genes: fliC, fljB